# PRD_002214
Type: synthetic organic

Targets:
CoV 3C-like (main) protease (inhibitor, inhibition; pIC50 5.1; sars-cov; PMID 16128623)
CoV 3C-like (main) protease (inhibitor, irreversible inhibition; sars-cov-2)